Organism: Staphylococcus epidermidis (strain ATCC 12228 / FDA PCI 1200)

Sub-pathway: D-tagatose 6-phosphate from D-galactose 6-phosphate
Step 1 of 1: Galactose-6-phosphate isomerase subunit LacA, gene lacA (SE_1787), UniProt Q8CRJ2, EC 5.3.1.26
  aldehydo-D-galactose 6-phosphate = keto-D-tagatose 6-phosphate [RHEA:13033]
  Evidence for the pathway: by sequence model
Step 1 of 1: Galactose-6-phosphate isomerase subunit LacB, gene lacB (SE_1786), UniProt Q8CRJ3, EC 5.3.1.26
  aldehydo-D-galactose 6-phosphate = keto-D-tagatose 6-phosphate [RHEA:13033]
  Evidence for the pathway: by sequence model

Pathway: D-galactose 6-phosphate degradation (carbohydrate metabolism) in Staphylococcus epidermidis (strain ATCC 12228 / FDA PCI 1200).
